enol-Oxaloacetate (cpd02469) in ModelSEED biochemistry

formula C4H2O5, charge -2, mass 130.0; SMILES O=C([O-])/C=C(\O)C(=O)[O-]; InChIKey UWYVPFMHMJIBHE-UPHRSURJSA-L

Synonyms: 2-Hydroxybut-2-enedioic acid; 2-Hydroxyethylenedicarboxylate; 2-hydroxyethylenedicarboxylate; enol-Oxaloacetic acid; enol-oxaloacetic acid

KEGG C03981; MetaCyc ENOL-OXALOACETATE

Formed in:
- Oxaloacetate <=> enol-Oxaloacetate (rxn00266, EC 5.3.2.2)
- Pyruvate + CO => 2 H+ + enol-Oxaloacetate (rxn31390)
Consumed in:
- H+ + enol-Oxaloacetate => CO2 + Pyruvate (rxn00164, EC 4.1.1.-)
- enol-Oxaloacetate => H2O + 2-Butynedioic acid (rxn02917, EC 4.1.1.78)